noranthrone synthase
Rhea reaction RHEA:35179

Enzyme classification: EC 2.3.1.221, noranthrone synthase
Equation: hexanoyl-[ACP] + 7 malonyl-CoA + 6 H(+) = noranthrone + holo-[ACP] + 7 CO2 + 7 CoA + 2 H2O
Left side:
- hexanoyl-[ACP]: GENERIC:9632; reactive part O-(S-hexanoylpantetheine-4'-phosphoryl)-L-serine residue (CHEBI:78459)
- 7 x malonyl-CoA [malonyl-CoA(5−)]: CHEBI:57384; formula C24H33N7O19P3S, charge -5; SMILES CC(C)(COP(=O)([O-])OP(=O)([O-])OC[C@H]1O[C@@H](n2cnc3c(N)ncnc32)[C@H](O)[C@@H]1OP(=O)([O-])[O-])[C@@H](O)C(=O)NCCC(=O)NCCSC(=O)CC(=O)[O-]
- 6 x H(+) [hydron]: CHEBI:15378; formula H, charge 1; SMILES [H+]
Right side:
- noranthrone [norsolorinic acid anthrone(1−)]: CHEBI:77904; formula C20H19O6, charge -1; SMILES CCCCCC(=O)c1c(O)cc2c(c1O)C(=O)c1c(O)cc([O-])cc1C2
- holo-[ACP]: GENERIC:9685; reactive part O-(pantetheine-4'-phosphoryl)-L-serine residue (CHEBI:64479)
- 7 x CO2 [carbon dioxide]: CHEBI:16526; formula CO2, charge 0; SMILES O=C=O
- 7 x CoA [coenzyme A(4−)]: CHEBI:57287; formula C21H32N7O16P3S, charge -4; SMILES CC(C)(COP(=O)([O-])OP(=O)([O-])OC[C@H]1O[C@@H](n2cnc3c(N)ncnc32)[C@H](O)[C@@H]1OP(=O)([O-])[O-])[C@@H](O)C(=O)NCCC(=O)NCCS
- 2 x H2O [water]: CHEBI:15377; formula H2O, charge 0; SMILES O
Reaction SMILES (left to right): *N[C@@H](COP(=O)([O-])OCC(C)(C)[C@@H](O)C(=O)NCCC(=O)NCCSC(=O)CCCCC)C(*)=O.CC(C)(COP(=O)([O-])OP(=O)([O-])OC[C@H]1O[C@@H](N2C=NC3=C2N=CN=C3N)[C@H](O)[C@@H]1OP(=O)([O-])[O-])[C@@H](O)C(=O)NCCC(=O)NCCSC(=O)CC(=O)[O-].CC(C)(COP(=O)([O-])OP(=O)([O-])OC[C@H]1O[C@@H](N2C=NC3=C2N=CN=C3N)[C@H](O)[C@@H]1OP(=O)([O-])[O-])[C@@H](O)C(=O)NCCC(=O)NCCSC(=O)CC(=O)[O-].CC(C)(COP(=O)([O-])OP(=O)([O-])OC[C@H]1O[C@@H](N2C=NC3=C2N=CN=C3N)[C@H](O)[C@@H]1OP(=O)([O-])[O-])[C@@H](O)C(=O)NCCC(=O)NCCSC(=O)CC(=O)[O-].CC(C)(COP(=O)([O-])OP(=O)([O-])OC[C@H]1O[C@@H](N2C=NC3=C2N=CN=C3N)[C@H](O)[C@@H]1OP(=O)([O-])[O-])[C@@H](O)C(=O)NCCC(=O)NCCSC(=O)CC(=O)[O-].CC(C)(COP(=O)([O-])OP(=O)([O-])OC[C@H]1O[C@@H](N2C=NC3=C2N=CN=C3N)[C@H](O)[C@@H]1OP(=O)([O-])[O-])[C@@H](O)C(=O)NCCC(=O)NCCSC(=O)CC(=O)[O-].CC(C)(COP(=O)([O-])OP(=O)([O-])OC[C@H]1O[C@@H](N2C=NC3=C2N=CN=C3N)[C@H](O)[C@@H]1OP(=O)([O-])[O-])[C@@H](O)C(=O)NCCC(=O)NCCSC(=O)CC(=O)[O-].CC(C)(COP(=O)([O-])OP(=O)([O-])OC[C@H]1O[C@@H](N2C=NC3=C2N=CN=C3N)[C@H](O)[C@@H]1OP(=O)([O-])[O-])[C@@H](O)C(=O)NCCC(=O)NCCSC(=O)CC(=O)[O-].[H+].[H+].[H+].[H+].[H+].[H+]>>CCCCCC(=O)C1=C(O)C2=C(C=C1O)CC1=C(C2=O)C(O)=CC([O-])=C1.*N[C@@H](COP(=O)([O-])OCC(C)(C)[C@@H](O)C(=O)NCCC(=O)NCCS)C(*)=O.O=C=O.O=C=O.O=C=O.O=C=O.O=C=O.O=C=O.O=C=O.CC(C)(COP(=O)([O-])OP(=O)([O-])OC[C@H]1O[C@@H](N2C=NC3=C2N=CN=C3N)[C@H](O)[C@@H]1OP(=O)([O-])[O-])[C@@H](O)C(=O)NCCC(=O)NCCS.CC(C)(COP(=O)([O-])OP(=O)([O-])OC[C@H]1O[C@@H](N2C=NC3=C2N=CN=C3N)[C@H](O)[C@@H]1OP(=O)([O-])[O-])[C@@H](O)C(=O)NCCC(=O)NCCS.CC(C)(COP(=O)([O-])OP(=O)([O-])OC[C@H]1O[C@@H](N2C=NC3=C2N=CN=C3N)[C@H](O)[C@@H]1OP(=O)([O-])[O-])[C@@H](O)C(=O)NCCC(=O)NCCS.CC(C)(COP(=O)([O-])OP(=O)([O-])OC[C@H]1O[C@@H](N2C=NC3=C2N=CN=C3N)[C@H](O)[C@@H]1OP(=O)([O-])[O-])[C@@H](O)C(=O)NCCC(=O)NCCS.CC(C)(COP(=O)([O-])OP(=O)([O-])OC[C@H]1O[C@@H](N2C=NC3=C2N=CN=C3N)[C@H](O)[C@@H]1OP(=O)([O-])[O-])[C@@H](O)C(=O)NCCC(=O)NCCS.CC(C)(COP(=O)([O-])OP(=O)([O-])OC[C@H]1O[C@@H](N2C=NC3=C2N=CN=C3N)[C@H](O)[C@@H]1OP(=O)([O-])[O-])[C@@H](O)C(=O)NCCC(=O)NCCS.CC(C)(COP(=O)([O-])OP(=O)([O-])OC[C@H]1O[C@@H](N2C=NC3=C2N=CN=C3N)[C@H](O)[C@@H]1OP(=O)([O-])[O-])[C@@H](O)C(=O)NCCC(=O)NCCS.[H]O[H].[H]O[H]
Status: approved, chemically balanced.
Gene Ontology function: GO:0102973 norsolorinate anthrone synthase activity
Cross-references: MetaCyc RXN-9479; KEGG R10239

Enzymes curated in Swiss-Prot (4 proteins, 4 organisms):
- Aspergillus parasiticus (strain ATCC 56775 / NRRL 5862 / SRRC 143 / SU-1): aflC, Norsolorinic acid synthase (Q12053; physiological direction left-to-right; experimental; PMID:17086560, PMID:18403714)
- Aspergillus nidulans (strain FGSC A4 / ATCC 38163 / CBS 112.46 / NRRL 194 / M139) (Emericella nidulans): stcA, Norsolorinic acid synthase stcA (Q12397; by similarity)
- Dothistroma septosporum (Red band needle blight fungus) (Mycosphaerella pini): pksA, Norsolorinic acid synthase (Q30DW5; by similarity)
- Dothistroma septosporum (strain NZE10 / CBS 128990) (Red band needle blight fungus) (Mycosphaerella pini): pksA, Norsolorinic acid synthase (M2XHZ5; by similarity)

Literature: PMID:19847268, PMID:18403714, PMID:20332208
